OptFlux repository model AraGEM: H2S transport
Organism: Arabidopsis thaliana
1 reaction.

1. Ex11
   Hydrogen sulfide_ext [external] → Hydrogen sulfide_c [cytosol]